Reaction: a cis,cis-delta11,29-C48:2-[acp] (MNXM11017) + Malonyl-acyl-carrierprotein- (MNXM731940) = a cis,cis-delta13,31-3-oxo-C50:2-[acp] (MNXM11022) + CO2 (MNXM13) + ACP (MNXM740696)
Not balanced or not checked.

The same reaction in each source database:
- ModelSEED: Malonyl-acyl-carrierprotein- + a cis,cis-delta11,29-C48:2-[acp] = CO2 + ACP + a cis,cis-delta13,31-3-oxo-C50:2-[acp]

Names: cis,cis-delta13,31-3-oxo-C50:2-[acyl-carrier protein] synthase

Source identifiers: ModelSEED rxn44011
MetaNetX MNXR185482
